# Ubiquitin E3 ligase (FBXW11, SKP1, CUL1)

Organism: Homo sapiens
Source: CORUM
Cell line: HeLa cells; 293T cells
Purification: coimmunoprecipitation
Reference: PMID 15070733

Ubiquitin E3 ligases covalently attach ubiquitin to a lysine residue on a target protein. Polyubiquitination marks proteins for degradation by the proteasome. Human somatic Wee1 (Wee1A) is down-regulated both by protein phosphorylation and degradation. The beta-transducin repeat-containing protein 1/2 (beta-TrCP1/2) F-box protein-containing SKP1/Cul1/F-box protein (SCF) complex (SCF(beta-TrCP1/2)) as an E3 ubiquitin ligase for Wee1A ubiquitination has been identified.

Subunits (3):
- CUL1 (cullin 1): Cullin-1
- FBXW11 (F-box and WD repeat domain containing 11): F-box/WD repeat-containing protein 11
- SKP1 (S-phase kinase associated protein 1): S-phase kinase-associated protein 1

Synonyms: Ubiquitin E3 ligase (TRCP2, SKP2, CUL1)
Functions: mitotic M phase; protein phosphorylation; ubiquitin-dependent protein catabolic process; protein ubiquitination
